L-serine biosynthesis I

Organism: Saccharomyces cerevisiae S288C
Source: YeastPathways SGD 22.5

Identifier: SERSYN-PWY
Pathway class: L-serine Biosynthesis
Part of: superpathway of serine and glycine biosynthesis
Linked pathways: 3-phospho-D-glycerate -> glycolysis I (from glucose 6-phosphate); L-serine -> cysteine biosynthesis from homocysteine -> glycine biosynthesis I
References: PMID 12525494

Reactions in order:
1. 3-phospho-D-glycerate + NAD+ <=> H+ + 3-phosphooxypyruvate + NADH (EC 1.1.1.95; PGLYCDEHYDROG-RXN)
   enzyme: 3-phosphoglycerate dehydrogenase, encoded by SER33 (YIL074C), SER3 (YER081W)
2. 3-phosphooxypyruvate + L-glutamate <=> 2-oxoglutarate + 3-phospho-L-serine (EC 2.6.1.52; PSERTRANSAM-RXN)
   enzyme: phosphoserine transaminase, gene not recorded
3. 3-phospho-L-serine + H2O => L-serine + phosphate (EC 3.1.3.3; RXN0-5114)
   enzyme: phosphoserine phosphatase, encoded by SER2 (YGR208W)

Genes (4): SER33, SER3, SER2, SER1
